MNXR192197: 3,8-divinyl protochlorophyllide a 8-vinyl-reductase (NADPH)

Reaction: 3,8-divinyl chlorophyllide a (MNXM1107682) + H(+) (MNXM1) + NADPH (MNXM738702) = chlorophyllide a (MNXM1108184) + NADP(+) (MNXM5)
Mass and charge balanced.
Compounds:
- 3,8-divinyl chlorophyllide a (MNXM1107682; chebi:83349), C35H30MgN4O5, charge -2, SMILES C=CC1=C(C)C2=CC3=[N+]4C(=C5C6=C(C(=O)[C-]5C(=O)OC)C(C)=C5C=C7C(C=C)=C(C)C8=[N+]7[Mg-2]4(N2C1=C8)N56)[C@@H](CCC(=O)[O-])[C@@H]3C
- H(+) (MNXM1; mnx:PROTON), H, charge 1, SMILES [H+]
- NADPH (MNXM738702; chebi:57783), C21H26N7O17P3, charge -4, SMILES NC(=O)C1=CN([C@@H]2O[C@H](COP(=O)([O-])OP(=O)([O-])OC[C@H]3O[C@@H](N4C=NC5=C4N=CN=C5N)[C@H](OP(=O)([O-])[O-])[C@@H]3O)[C@@H](O)[C@H]2O)C=CC1
- chlorophyllide a (MNXM1108184; chebi:83348), C35H32MgN4O5, charge -2, SMILES C=CC1=C(C)C2=CC3=[N+]4C(=C5C6=C(C(=O)[C-]5C(=O)OC)C(C)=C5C=C7C(CC)=C(C)C8=[N+]7[Mg-2]4(N2C1=C8)N56)[C@@H](CCC(=O)[O-])[C@@H]3C
- NADP(+) (MNXM5; chebi:58349), C21H25N7O17P3, charge -3, SMILES NC(=O)C1=CC=C[N+]([C@@H]2O[C@H](COP(=O)([O-])OP(=O)([O-])OC[C@H]3O[C@@H](N4C=NC5=C4N=CN=C5N)[C@H](OP(=O)([O-])[O-])[C@@H]3O)[C@@H](O)[C@H]2O)=C1
EC numbers: 1.3.1.75 (3,8-divinyl protochlorophyllide a 8-vinyl-reductase (NADPH))

The same reaction in each source database:
- Rhea 14449: chlorophyllide a + NADP(+) = 3,8-divinyl chlorophyllide a + NADPH + H(+)
